Drug: Metformin hydrochloride (JP19/USP)
KEGG drug D00944
Also called: Glucophage (TN)

Properties:
* Formula: C4H11N5. HCl
* Exact mass: 165.0781
* Mol weight: 165.62

Efficacy:
* Antidiabetic, Hypoglycemic, AMP kinase activator

Diseases:
* Type 2 diabetes mellitus

Targets:
* AMPK (PRKAA)

Pathways of the targets:
* AMPK signaling pathway (hsa04152)
* Insulin signaling pathway (hsa04910)
* Adipocytokine signaling pathway (hsa04920)

Class:
* Antidiabetic agent
* DG01685  Insulin sensitizer
* DG01684  Biguanide antidiabetic
* DG02044  Hypoglycemic agent
* DG01684  Biguanide antidiabetic

Products:
* METFORMIN (A-S Medication Solutions), METFORMIN (A-S Medication Solutions), METFORMIN (A-S Medication Solutions), METFORMIN (A-S Medication Solutions), METFORMIN (Aphena Pharma Solutions - Tennessee), METFORMIN (Bryant Ranch Prepack), METFORMIN (Bryant Ranch Prepack), METFORMIN (Bryant Ranch Prepack), METFORMIN (Coupler LLC), METFORMIN (Coupler LLC), METFORMIN (Granules Pharmaceuticals), METFORMIN (Ingenus Pharmaceuticals), METFORMIN (Legacy Pharmaceutical Packaging), METFORMIN (Preferred Pharmaceuticals), METFORMIN (Proficient Rx LP), METFORMIN (REMEDYREPACK), METFORMIN (REMEDYREPACK), METFORMIN ER 500 MG (Granules India), METFORMIN ER 500 MG (Quallent Pharmaceuticals Health LLC), METFORMIN HCL (A-S Medication Solutions), METFORMIN HCL (A-S Medication Solutions), METFORMIN HCL (A-S Medication Solutions), METFORMIN HCL (A-S Medication Solutions), METFORMIN HCL (A-S Medication Solutions), METFORMIN HCL (A-S Medication Solutions), METFORMIN HCL (A-S Medication Solutions), METFORMIN HCL (Advanced Rx of Tennessee), METFORMIN HCL (Ascend Laboratories), METFORMIN HCL (Bryant Ranch Prepack), METFORMIN HCL (Bryant Ranch Prepack), METFORMIN HCL (Cambridge Therapeutics Technologies), METFORMIN HCL (Direct_Rx), METFORMIN HCL (Direct_Rx), METFORMIN HCL (Direct_Rx), METFORMIN HCL (Northwind Health Company), METFORMIN HCL (NuCare Pharmaceuticals), METFORMIN HCL (NuCare Pharmaceuticals), METFORMIN HCL (PD-Rx Pharmaceuticals), METFORMIN HCL (PD-Rx Pharmaceuticals), METFORMIN HCL (PD-Rx Pharmaceuticals), METFORMIN HCL (Proficient Rx LP), METFORMIN HCL (Proficient Rx LP), METFORMIN HCL (QPharma), METFORMIN HCL (Quality Care Products LLC), METFORMIN HCL (Quality Care Products), METFORMIN HCL (REMEDYREPACK), METFORMIN HCL (TIME CAP LABORATORIES), METFORMIN HYDROCHLORIDE (A-S Medication Solutions), METFORMIN HYDROCHLORIDE (A-S Medication Solutions), METFORMIN HYDROCHLORIDE (A-S Medication Solutions), METFORMIN HYDROCHLORIDE (A-S Medication Solutions), METFORMIN HYDROCHLORIDE (A-S Medication Solutions), METFORMIN HYDROCHLORIDE (A-S Medication Solutions), METFORMIN HYDROCHLORIDE (A-S Medication Solutions), METFORMIN HYDROCHLORIDE (A-S Medication Solutions), METFORMIN HYDROCHLORIDE (A-S Medication Solutions), METFORMIN HYDROCHLORIDE (A-S Medication Solutions), METFORMIN HYDROCHLORIDE (A-S Medication Solutions), METFORMIN HYDROCHLORIDE (A-S Medication Solutions), METFORMIN HYDROCHLORIDE (A-S Medication Solutions), METFORMIN HYDROCHLORIDE (A-S Medication Solutions), METFORMIN HYDROCHLORIDE (A-S Medication Solutions), METFORMIN HYDROCHLORIDE (A-S Medication Solutions), METFORMIN HYDROCHLORIDE (A-S Medication Solutions), METFORMIN HYDROCHLORIDE (A-S Medication Solutions), METFORMIN HYDROCHLORIDE (A-S Medication Solutions), METFORMIN HYDROCHLORIDE (A-S Medication Solutions), METFORMIN HYDROCHLORIDE (A-S Medication Solutions), METFORMIN HYDROCHLORIDE (A-S Medication Solutions), METFORMIN HYDROCHLORIDE (A-S Medication Solutions), METFORMIN HYDROCHLORIDE (A-S Medication Solutions), METFORMIN HYDROCHLORIDE (A-S Medication Solutions), METFORMIN HYDROCHLORIDE (A-S Medication Solutions), METFORMIN HYDROCHLORIDE (A-S Medication Solutions), METFORMIN HYDROCHLORIDE (A-S Medication Solutions), METFORMIN HYDROCHLORIDE (A-S Medication Solutions), METFORMIN HYDROCHLORIDE (A-S Medication Solutions), METFORMIN HYDROCHLORIDE (A-S Medication Solutions), METFORMIN HYDROCHLORIDE (A-S Medication Solutions), METFORMIN HYDROCHLORIDE (A-S Medication Solutions), METFORMIN HYDROCHLORIDE (A-S Medication Solutions), METFORMIN HYDROCHLORIDE (A-S Medication Solutions), METFORMIN HYDROCHLORIDE (A-S Medication Solutions), METFORMIN HYDROCHLORIDE (A-S Medication Solutions), METFORMIN HYDROCHLORIDE (A-S Medication Solutions), METFORMIN HYDROCHLORIDE (A-S Medication Solutions), METFORMIN HYDROCHLORIDE (A-S Medication Solutions), METFORMIN HYDROCHLORIDE (A-S Medication Solutions), METFORMIN HYDROCHLORIDE (A-S Medication Solutions), METFORMIN HYDROCHLORIDE (ACI Healthcare USA), METFORMIN HYDROCHLORIDE (AiPing Pharmaceutical), METFORMIN HYDROCHLORIDE (Ajanta Pharma USA), METFORMIN HYDROCHLORIDE (Ajanta Pharma USA), METFORMIN HYDROCHLORIDE (American Health Packaging), METFORMIN HYDROCHLORIDE (Amneal Pharmaceuticals LLC), METFORMIN HYDROCHLORIDE (Amneal Pharmaceuticals NY LLC), METFORMIN HYDROCHLORIDE (Amneal Pharmaceuticals of New York LLC), METFORMIN HYDROCHLORIDE (Aphena Pharma Solutions - Tennessee), METFORMIN HYDROCHLORIDE (Aphena Pharma Solutions - Tennessee), METFORMIN HYDROCHLORIDE (Aphena Pharma Solutions - Tennessee), METFORMIN HYDROCHLORIDE (Aphena Pharma Solutions - Tennessee), METFORMIN HYDROCHLORIDE (Aphena Pharma Solutions - Tennessee), METFORMIN HYDROCHLORIDE (Aphena Pharma Solutions - Tennessee), METFORMIN HYDROCHLORIDE (Aphena Pharma Solutions - Tennessee), METFORMIN HYDROCHLORIDE (Aphena Pharma Solutions - Tennessee), METFORMIN HYDROCHLORIDE (Aphena Pharma Solutions - Tennessee), METFORMIN HYDROCHLORIDE (Aphena Pharma Solutions - Tennessee), METFORMIN HYDROCHLORIDE (Aphena Pharma Solutions - Tennessee), METFORMIN HYDROCHLORIDE (Aphena Pharma Solutions - Tennessee), METFORMIN HYDROCHLORIDE (Aphena Pharma Solutions - Tennessee), METFORMIN HYDROCHLORIDE (Aphena Pharma Solutions - Tennessee), METFORMIN HYDROCHLORIDE (Aphena Pharma Solutions - Tennessee), METFORMIN HYDROCHLORIDE (Aphena Pharma Solutions - Tennessee), METFORMIN HYDROCHLORIDE (Aphena Pharma Solutions - Tennessee), METFORMIN HYDROCHLORIDE (Aphena Pharma Solutions - Tennessee), METFORMIN HYDROCHLORIDE (Aphena Pharma Solutions - Tennessee), METFORMIN HYDROCHLORIDE (Aphena Pharma Solutions - Tennessee), METFORMIN HYDROCHLORIDE (Aphena Pharma Solutions - Tennessee), METFORMIN HYDROCHLORIDE (Ascend Laboratories), METFORMIN HYDROCHLORIDE (Ascend Laboratories), METFORMIN HYDROCHLORIDE (Ascend Laboratories), METFORMIN HYDROCHLORIDE (Aurobindo Pharma Limited), METFORMIN HYDROCHLORIDE (Aurobindo Pharma Limited), METFORMIN HYDROCHLORIDE (Aurobindo Pharma Limited), METFORMIN HYDROCHLORIDE (Aurobindo Pharma Limited), METFORMIN HYDROCHLORIDE (AvKARE), METFORMIN HYDROCHLORIDE (AvKARE), METFORMIN HYDROCHLORIDE (AvKARE), METFORMIN HYDROCHLORIDE (AvPAK), METFORMIN HYDROCHLORIDE (AvPAK), METFORMIN HYDROCHLORIDE (Bryant Ranch Prepack), METFORMIN HYDROCHLORIDE (Bryant Ranch Prepack), METFORMIN HYDROCHLORIDE (Bryant Ranch Prepack), METFORMIN HYDROCHLORIDE (Bryant Ranch Prepack), METFORMIN HYDROCHLORIDE (Bryant Ranch Prepack), METFORMIN HYDROCHLORIDE (Bryant Ranch Prepack), METFORMIN HYDROCHLORIDE (Bryant Ranch Prepack), METFORMIN HYDROCHLORIDE (Bryant Ranch Prepack), METFORMIN HYDROCHLORIDE (Bryant Ranch Prepack), METFORMIN HYDROCHLORIDE (Bryant Ranch Prepack), METFORMIN HYDROCHLORIDE (Bryant Ranch Prepack), METFORMIN HYDROCHLORIDE (Bryant Ranch Prepack), METFORMIN HYDROCHLORIDE (Bryant Ranch Prepack), METFORMIN HYDROCHLORIDE (Bryant Ranch Prepack), METFORMIN HYDROCHLORIDE (Bryant Ranch Prepack), METFORMIN HYDROCHLORIDE (Bryant Ranch Prepack), METFORMIN HYDROCHLORIDE (Bryant Ranch Prepack), METFORMIN HYDROCHLORIDE (Bryant Ranch Prepack), METFORMIN HYDROCHLORIDE (Bryant Ranch Prepack), METFORMIN HYDROCHLORIDE (Bryant Ranch Prepack), METFORMIN HYDROCHLORIDE (Bryant Ranch Prepack), METFORMIN HYDROCHLORIDE (Bryant Ranch Prepack), METFORMIN HYDROCHLORIDE (Bryant Ranch Prepack), METFORMIN HYDROCHLORIDE (Bryant Ranch Prepack), METFORMIN HYDROCHLORIDE (Bryant Ranch Prepack), METFORMIN HYDROCHLORIDE (Camber Pharmaceuticals), METFORMIN HYDROCHLORIDE (Cambridge Therapeutics Technologies), METFORMIN HYDROCHLORIDE (Cardinal Health 107), METFORMIN HYDROCHLORIDE (Chartwell RX), METFORMIN HYDROCHLORIDE (Coupler LLC), METFORMIN HYDROCHLORIDE (Coupler LLC), METFORMIN HYDROCHLORIDE (Coupler LLC), METFORMIN HYDROCHLORIDE (Coupler), METFORMIN HYDROCHLORIDE (EPIC PHARMA), METFORMIN HYDROCHLORIDE (Epic Pharma), METFORMIN HYDROCHLORIDE (Epic Pharma), METFORMIN HYDROCHLORIDE (GLENMARK PHARMACEUTICALS), METFORMIN HYDROCHLORIDE (Golden State Medical Supply), METFORMIN HYDROCHLORIDE (Golden State Medical Supply), METFORMIN HYDROCHLORIDE (Granules India), METFORMIN HYDROCHLORIDE (Granules India), METFORMIN HYDROCHLORIDE (Granules Pharmaceuticals), METFORMIN HYDROCHLORIDE (Granules Pharmaceuticals), METFORMIN HYDROCHLORIDE (Heritage Pharmaceuticals Inc. d/b/a Avet Pharmaceuticals), METFORMIN HYDROCHLORIDE (Laurus Labs Limited), METFORMIN HYDROCHLORIDE (Laurus Labs Limited), METFORMIN HYDROCHLORIDE (Leading Pharma), METFORMIN HYDROCHLORIDE (Legacy Pharmaceutical Packaging), METFORMIN HYDROCHLORIDE (Lifsa Drugs), METFORMIN HYDROCHLORIDE (Lupin Pharmaceuticals), METFORMIN HYDROCHLORIDE (Lupin Pharmaceuticals), METFORMIN HYDROCHLORIDE (MARKSANS PHARMA LIMITED), METFORMIN HYDROCHLORIDE (MARKSANS PHARMA LIMITED), METFORMIN HYDROCHLORIDE (Macleods Pharmaceuticals Limited), METFORMIN HYDROCHLORIDE (Macleods Pharmaceuticals Limited), METFORMIN HYDROCHLORIDE (Major Pharmaceuticals), METFORMIN HYDROCHLORIDE (Marlex Pharmaceuticals), METFORMIN HYDROCHLORIDE (Metcure Pharmaceuticals), METFORMIN HYDROCHLORIDE (Method Pharmaceuticals), METFORMIN HYDROCHLORIDE (Micro Labs Limited), METFORMIN HYDROCHLORIDE (Mullan Pharmaceutical), METFORMIN HYDROCHLORIDE (Mylan Pharmaceuticals), METFORMIN HYDROCHLORIDE (Mylan Pharmaceuticals), METFORMIN HYDROCHLORIDE (NCS HealthCare of KY), METFORMIN HYDROCHLORIDE (NCS HealthCare of KY), METFORMIN HYDROCHLORIDE (NCS HealthCare of KY), METFORMIN HYDROCHLORIDE (Northwind Health Company), METFORMIN HYDROCHLORIDE (Northwind Health Company), METFORMIN HYDROCHLORIDE (Northwind Health Company), METFORMIN HYDROCHLORIDE (Northwind Health Company), METFORMIN HYDROCHLORIDE (Northwind Health Company), METFORMIN HYDROCHLORIDE (Northwind Health Company), METFORMIN HYDROCHLORIDE (Northwind Health Company), METFORMIN HYDROCHLORIDE (Northwind Health Company), METFORMIN HYDROCHLORIDE (NuCare Pharmaceuticals), METFORMIN HYDROCHLORIDE (NuCare Pharmaceuticals), METFORMIN HYDROCHLORIDE (NuCare Pharmaceuticals), METFORMIN HYDROCHLORIDE (NuCare Pharmaceuticals), METFORMIN HYDROCHLORIDE (NuCare Pharmaceuticals), METFORMIN HYDROCHLORIDE (NuCare Pharmaceuticals), METFORMIN HYDROCHLORIDE (NuCare Pharmaceuticals), METFORMIN HYDROCHLORIDE (NuCare Pharmaceuticals), METFORMIN HYDROCHLORIDE (NuCare Pharmaceuticals), METFORMIN HYDROCHLORIDE (NuCare Pharmaceuticals), METFORMIN HYDROCHLORIDE (Oceanside Pharmaceuticals), METFORMIN HYDROCHLORIDE (PD-Rx Pharmaceuticals), METFORMIN HYDROCHLORIDE (PD-Rx Pharmaceuticals), METFORMIN HYDROCHLORIDE (PD-Rx Pharmaceuticals), METFORMIN HYDROCHLORIDE (PD-Rx Pharmaceuticals), METFORMIN HYDROCHLORIDE (PD-Rx Pharmaceuticals), METFORMIN HYDROCHLORIDE (PD-Rx Pharmaceuticals), METFORMIN HYDROCHLORIDE (PD-Rx Pharmaceuticals), METFORMIN HYDROCHLORIDE (PD-Rx Pharmaceuticals), METFORMIN HYDROCHLORIDE (PD-Rx Pharmaceuticals), METFORMIN HYDROCHLORIDE (PD-Rx Pharmaceuticals), METFORMIN HYDROCHLORIDE (PD-Rx Pharmaceuticals), METFORMIN HYDROCHLORIDE (Precision Dose), METFORMIN HYDROCHLORIDE (Precision Dose), METFORMIN HYDROCHLORIDE (Preferred Pharmaceuticals), METFORMIN HYDROCHLORIDE (Preferred Pharmaceuticals), METFORMIN HYDROCHLORIDE (Preferred Pharmaceuticals), METFORMIN HYDROCHLORIDE (Preferred Pharmaceuticals), METFORMIN HYDROCHLORIDE (Preferred Pharmaceuticals), METFORMIN HYDROCHLORIDE (Preferred Pharmaceuticals), METFORMIN HYDROCHLORIDE (Preferred Pharmaceuticals), METFORMIN HYDROCHLORIDE (Preferred Pharmaceuticals), METFORMIN HYDROCHLORIDE (Preferred Pharmaceuticals), METFORMIN HYDROCHLORIDE (Preferred Pharmaceuticals), METFORMIN HYDROCHLORIDE (Preferred Pharmaceuticals), METFORMIN HYDROCHLORIDE (Preferred Pharmaceuticals), METFORMIN HYDROCHLORIDE (Preferred Pharmaceuticals), METFORMIN HYDROCHLORIDE (Preferred Pharmaceuticals), METFORMIN HYDROCHLORIDE (Preferred Pharmaceuticals), METFORMIN HYDROCHLORIDE (Preferred Pharmaceuticals), METFORMIN HYDROCHLORIDE (Preferred Pharmaceuticals), METFORMIN HYDROCHLORIDE (Proficient Rx LP), METFORMIN HYDROCHLORIDE (Proficient Rx LP), METFORMIN HYDROCHLORIDE (Proficient Rx LP), METFORMIN HYDROCHLORIDE (Proficient Rx LP), METFORMIN HYDROCHLORIDE (Proficient Rx LP), METFORMIN HYDROCHLORIDE (Proficient Rx LP), METFORMIN HYDROCHLORIDE (Proficient Rx LP), METFORMIN HYDROCHLORIDE (Proficient Rx LP), METFORMIN HYDROCHLORIDE (Proficient Rx LP), METFORMIN HYDROCHLORIDE (Proficient Rx LP), METFORMIN HYDROCHLORIDE (PuraCap Laboratories LLC dba Blu Pharmaceuticals), METFORMIN HYDROCHLORIDE (Qingdao BAHEAL Pharmaceutical), METFORMIN HYDROCHLORIDE (Quallent Pharmaceuticals Health LLC), METFORMIN HYDROCHLORIDE (Quallent Pharmaceuticals Health LLC), METFORMIN HYDROCHLORIDE (Quallent Pharmaceuticals Health LLC), METFORMIN HYDROCHLORIDE (REMEDYREPACK), METFORMIN HYDROCHLORIDE (REMEDYREPACK), METFORMIN HYDROCHLORIDE (REMEDYREPACK), METFORMIN HYDROCHLORIDE (REMEDYREPACK), METFORMIN HYDROCHLORIDE (REMEDYREPACK), METFORMIN HYDROCHLORIDE (REMEDYREPACK), METFORMIN HYDROCHLORIDE (REMEDYREPACK), METFORMIN HYDROCHLORIDE (REMEDYREPACK), METFORMIN HYDROCHLORIDE (REMEDYREPACK), METFORMIN HYDROCHLORIDE (REMEDYREPACK), METFORMIN HYDROCHLORIDE (RedPharm Drug), METFORMIN HYDROCHLORIDE (ScieGen Pharmaceuticals), METFORMIN HYDROCHLORIDE (ScieGen Pharmaceuticals), METFORMIN HYDROCHLORIDE (ScieGen Pharmaceuticals), METFORMIN HYDROCHLORIDE (Solco Healthcare US), METFORMIN HYDROCHLORIDE (St. Mary's Medical Park Pharmacy), METFORMIN HYDROCHLORIDE (St. Mary's Medical Park Pharmacy), METFORMIN HYDROCHLORIDE (Sun Pharmaceutical Industries), METFORMIN HYDROCHLORIDE (TAGI Pharma), METFORMIN HYDROCHLORIDE (UNICHEM PHARMACEUTICALS (USA)), METFORMIN HYDROCHLORIDE (Unichem Pharmaceuticals (USA)), METFORMIN HYDROCHLORIDE (VGYAAN Pharmaceuticals LLC), METFORMIN HYDROCHLORIDE (Viona Pharmaceuticals), METFORMIN HYDROCHLORIDE (VistaPharm), METFORMIN HYDROCHLORIDE (Westminster Pharmaceuticals), METFORMIN HYDROCHLORIDE (Westminster Pharmaceuticals), METFORMIN HYDROCHLORIDE (Westminster Pharmaceuticals), METFORMIN HYDROCHLORIDE (Zydus Lifesciences Limited), METFORMIN HYDROCHLORIDE (Zydus Lifesciences Limited), METFORMIN HYDROCHLORIDE (Zydus Pharmaceuticals USA), METFORMIN HYDROCHLORIDE (direct rx), METFORMIN HYDROCHLORIDE (direct rx), METFORMIN HYDROCHLORIDE EXTENDED RELEASE (Aphena Pharma Solutions - Tennessee), METFORMIN HYDROCHLORIDE EXTENDED RELEASE (Bryant Ranch Prepack), METFORMIN HYDROCHLORIDE EXTENDED RELEASE (Bryant Ranch Prepack), METFORMIN HYDROCHLORIDE EXTENDED RELEASE (Northwind Health Company), METFORMIN HYDROCHLORIDE EXTENDED RELEASE (NuCare Pharmaceuticals), METFORMIN HYDROCHLORIDE EXTENDED RELEASE (PD-Rx Pharmaceuticals), METFORMIN HYDROCHLORIDE EXTENDED RELEASE (PD-Rx Pharmaceuticals), METFORMIN HYDROCHLORIDE EXTENDED RELEASE (Proficient Rx LP), METFORMIN HYDROCHLORIDE EXTENDED RELEASE (TIME CAP LABORATORIES), METFORMIN HYDROCHLORIDE EXTENDED-RELEASE 500MG (Calvin Scott &), METFORMIN HYDROCHLORIDE ORAL SOLUTION (Bionpharma Inc.,), METFORMIN HYDROCHLORIDE ORAL SOLUTION (MICRO LABS LIMITED), METFORMIN HYDROCHLORIDE ORAL SOLUTION (Saptalis Pharmaceuticals), METFORMIN HYDROCHLORIDE ORAL SOLUTION (TRUPHARMA)

Classification:
* Anatomical Therapeutic Chemical (ATC) classification > A ALIMENTARY TRACT AND METABOLISM > A10 DRUGS USED IN DIABETES > A10B BLOOD GLUCOSE LOWERING DRUGS, EXCL. INSULINS > A10BA Biguanides > A10BA02 Metformin
* USP drug classification > Blood Glucose Regulators > Antidiabetic Agents > Biguanides > Metformin
* Therapeutic category of drugs in Japan > 3  Agents affecting metabolism > 39  Other agents affecting metabolism > 396  Antidiabetic agents > 3962  Biguanides
* Drug groups > Antidiabetic agent > DG01685  Insulin sensitizer > DG01684  Biguanide antidiabetic > DG00113  Metformin
* Drug groups > Antidiabetic agent > DG02044  Hypoglycemic agent > DG01684  Biguanide antidiabetic > DG00113  Metformin
* Drug classes > Antidiabetic agent > DG01684  Biguanide antidiabetic
* Drug classes > Antidiabetic agent > DG02044  Hypoglycemic agent
* Target-based classification of drugs > Protein kinases > Serine/threonine kinases > CAMK group > AMPK (PRKAA)
* Drugs listed in the Japanese Pharmacopoeia > Chemicals

Comment:
* Biguanide
* Therapeutic category: 3962
* ATC code: A10BA02
* Chemical structure group: DG00113
* Product (DG00113): D00944<JP/US>
* Product (mixture): D09744<JP/US> D10253<JP/US> D10261<US> D10263<US> D10264<US> D10265<US> D10266<US> D10586<US> D10587<US> D10743<JP> D10752<US> D11067<US> D11109<JP> D11856<US>

Cross-references:
* CAS: 1115-70-4
* PubChem: 7848007
* ChEBI: 6802
* LigandBox: D00944
* NIKKAJI: J237.891D
